Complex: CRL3 E3 ubiquitin ligase complex, KLHL32 variant
Organism: Homo sapiens
Complex Portal accession: CPX-8201
Also called: BCR E3 ubiquitin ligase complex, KLHL32 variant; CRL3-KLHL32 complex
Assembly: Heterohexamer

E3 ubiquitin ligase which catalyzes the transfer of ubiquitin from an E2 enzyme to a substrate bound to a substrate receptor by promoting the formation of an isopeptide bond between the Ub carboxy-terminus and specific lysine side chains on the substrate.

Properties: The cullin protein (CUL3) acts as an assembly factor that provides a scaffold for assembly of a RING box-domain protein (RBX1) and a BTB (Bric-a-brac, Tramtrack, and Broad) domain-containing proteins as substrate receptor. The BTB adaptor domain dimerizes and recruits two CUL3 subunits into the CRL3 complex via an 8 amino acid N-terminal extension sequence of CUL3 which enables binding to the 3-box, a two-helix extension of the BTB domain, in a hydrophobic groove centrally located between the BTB and BACK domains of the adaptor. The BTB-containing proteins typically host a second protein-protein interaction domain, so that a single subunit functions as both adaptor and substrate-recognition module.

Gene Ontology: Cul3-RING ubiquitin ligase complex (GO:0031463); proteasome-mediated ubiquitin-dependent protein catabolic process (GO:0043161); ubiquitin protein ligase activity (GO:0061630); ubiquitin binding (GO:0043130)

Components:
- RBX1 (E3 ubiquitin-protein ligase RBX1, UniProt P62877), 2 copies
- CUL3 (Cullin-3, UniProt Q13618), 2 copies
- KLHL32 (Kelch-like protein 32, UniProt Q96NJ5), 2 copies

EC: 2.3.2.32
Reactome: R-HSA-976101
Evidence: biological system reconstruction evidence based on inference from background scientific knowledge used in manual assertion (ECO:0005547)
References: PMID 35580799, PMID 24959344, PMID 29249570